A compound

## Properties
* Formula: C11H11NO2
* Exact mass: 189.0790
* Mol weight: 189.21

## Reactions
* this compound + Electron-transferring flavoprotein <=> 3-Indoleacrylate + Reduced electron-transferring flavoprotein (R12536, EC 1.3.8.15)

The compound described above: 3-(1H-Indol-3-yl)propanoate
KEGG compound C22236

## Cross-references
* PubChem: 405226427
* PDB-CCD: IOP[PDBj]
